A biochemical reaction

Equation:
Dihydrobisanhydrobacterioruberin + Acceptor <=> Bisanhydrobacterioruberin + Reduced acceptor

Compounds:
* Acceptor (C00028)
* Reduced acceptor (C00030)
* Dihydrobisanhydrobacterioruberin (C22060, C50H74O2)
* Bisanhydrobacterioruberin (C22347, C50H72O2)

Substrate-product pairs:
* Dihydrobisanhydrobacterioruberin / Bisanhydrobacterioruberin (RC01970)

Pathways:
* Carotenoid biosynthesis (map00906)
* Metabolic pathways (map01100)
* Biosynthesis of secondary metabolites (map01110)

This reaction is dihydrobisanhydrobacterioruberin:acceptor 3,4-oxidoreductase.
KEGG reaction R12709

Enzymes:
* 1-hydroxy-2-isopentenylcarotenoid 3,4-desaturase (EC 1.3.99.37)

Orthologs:
* 1-hydroxy-2-isopentenylcarotenoid 3,4-desaturase (crtD, K20611)
